Compound: 7,8-Dihydrobiopterin
KEGG compound C02953
Also called: L-erythro-7,8-Dihydrobiopterin

[Properties]
- Formula: C9H13N5O3
- Exact mass: 239.1018
- Mol weight: 239.23

[Reactions]
- 7,8-Dihydrobiopterin + NADP+ <=> Sepiapterin + NADPH + H+ (R02975, EC 1.1.1.153, 1.1.1.184)
- Tetrahydrobiopterin + NADP+ <=> 7,8-Dihydrobiopterin + NADPH + H+ (R11765, EC 1.5.1.3, 1.5.1.33)
- Dihydrobiopterin <=> 7,8-Dihydrobiopterin (R11767)
- 7,8-Dihydrobiopterin + NADP+ <=> Biopterin + NADPH + H+ (R12644, EC 1.5.1.33)

[Pathways]
- Folate biosynthesis (map00790)
- Metabolic pathways (map01100)
- Biosynthesis of cofactors (map01240)

[Cross-references]
- CAS: 6779-87-9
- PubChem: 5871
- ChEBI: 64277
- PDB-CCD: HBI[PDBj]
- NIKKAJI: J959.455H
